ADAM29 (Homo sapiens): relations recorded in Comparative Toxicogenomics Database
This database curates links between chemicals and genes. Its gene-to-gene pairs are inferred by rule, often only because both genes are linked to the same chemical, so the cited papers may not show a direct effect.

ADAM29 is affected by 2,3,7,8-tetrachlorodibenzodioxine [PMID 21296121]; Arsenic Trioxide [PMID 20458559]; CGP 52608 [PMID 28238834]; aflatoxin B1 [PMID 27153756]; benzo[a]pyrene [PMID 27901495]; butanal [PMID 26079696]; cadmium atom [PMID 35301059]; valproic acid [PMID 29154799].
ADAM29 is in a complex with RORA.